Reaction: ATP + Coenzyme A + D-Alanine <-> Diphosphate + AMP + D-Alanyl-CoA (SABIO-RK)

Bacillus subtilis: acetate---CoA ligase (EC 6.2.1.1).
  D-Alanine + Coenzyme A + ATP => Diphosphate + D-Alanyl-CoA + AMP; rate law Uncompetitive inhibition; recombinant; pH 8, 37 °C; Ki(Coenzyme A) 0.0008 M, concentration(Coenzyme A) 1e-05 to 0.04 M
Bacillus subtilis: acetate---CoA ligase (EC 6.2.1.1), dltA (P39581). Source: Aminoacyl-coenzyme A synthesis catalyzed by adenylation domains (PMID 17303131).
  Coenzyme A + ATP + D-Alanine => AMP + Diphosphate + D-Alanyl-CoA
  ATP + D-Alanine + Coenzyme A => Diphosphate + D-Alanyl-CoA + AMP; rate law Uncompetitive inhibition; recombinant; pH 7.5, 37 °C; concentration(Coenzyme A) 1e-05 to 0.04 M, Ki(Coenzyme A) 2e-05 M